Reaction: NADH (MNXM10) + 21-Dehydro-11-deoxycortisol (MNXM164169) = 11-deoxycortisol (MNXM728289) + NAD(+) (MNXM8)
Not balanced or not checked.
Compounds:
- NADH (MNXM10; chebi:57945), C21H27N7O14P2, charge -2, SMILES NC(=O)C1=CN([C@@H]2O[C@H](COP(=O)([O-])OP(=O)([O-])OC[C@H]3O[C@@H](N4C=NC5=C4N=CN=C5N)[C@H](O)[C@@H]3O)[C@@H](O)[C@H]2O)C=CC1
- 21-Dehydro-11-deoxycortisol (MNXM164169; sabiorkM:26665)
- 11-deoxycortisol (MNXM728289; chebi:28324), C21H30O4, charge 0, SMILES C[C@]12CCC(=O)C=C1CC[C@@H]1[C@@H]2CC[C@@]2(C)[C@H]1CC[C@]2(O)C(=O)CO
- NAD(+) (MNXM8; chebi:57540), C21H26N7O14P2, charge -1, SMILES NC(=O)C1=CC=C[N+]([C@@H]2O[C@H](COP(=O)([O-])OP(=O)([O-])OC[C@H]3O[C@@H](N4C=NC5=C4N=CN=C5N)[C@H](O)[C@@H]3O)[C@@H](O)[C@H]2O)=C1

The same reaction in each source database:
- SABIO-RK: NADH + H+ + 21-Dehydro-11-deoxycortisol = NAD+ + 11-Deoxycortisol

Names: 21-hydroxysteroid dehydrogenase (NAD(+))
EC numbers: 1.1.1.150 (21-hydroxysteroid dehydrogenase (NAD(+)))
Source identifiers: SABIO-RK 11538
MetaNetX MNXR130579
